RHEA:10268: 2-dehydro-3-deoxyglucarate aldolase

Enzyme classification: EC 4.1.2.20, 2-dehydro-3-deoxyglucarate aldolase
Equation: 2-dehydro-3-deoxy-D-glucarate = 2-hydroxy-3-oxopropanoate + pyruvate
Left side:
- 2-dehydro-3-deoxy-D-glucarate [2-dehydro-3-deoxy-D-glucarate(2−)]: CHEBI:58098; formula C6H6O7, charge -2; SMILES O=C([O-])C(=O)C[C@H](O)[C@H](O)C(=O)[O-]
Right side:
- 2-hydroxy-3-oxopropanoate: CHEBI:57978; formula C3H3O4, charge -1; SMILES O=CC(O)C(=O)[O-]
- pyruvate: CHEBI:15361; formula C3H3O3, charge -1; SMILES CC(=O)C(=O)[O-]
Reaction SMILES (left to right): O=C([O-])C(=O)C[C@H](O)[C@H](O)C(=O)[O-]>>[H]C(=O)C(O)C(=O)[O-].CC(=O)C(=O)[O-]
Status: approved, chemically balanced.
Gene Ontology function: GO:0008672 2-dehydro-3-deoxyglucarate aldolase activity
Cross-references: MetaCyc 4.1.2.20-RXN; KEGG R03277

Enzymes curated in Swiss-Prot (42 proteins, 42 organisms):
- Escherichia coli (strain K12): garL, 5-keto-4-deoxy-D-glucarate aldolase (P23522; experimental; PMID:9772162)
- Citrobacter koseri (strain ATCC BAA-895 / CDC 4225-83 / SGSC4696): garL, 5-keto-4-deoxy-D-glucarate aldolase (A8AQ14; by sequence model)
- Enterobacter sp. (strain 638): garL, 5-keto-4-deoxy-D-glucarate aldolase (A4WEU6; by sequence model)
- Escherichia coli (strain 55989 / EAEC): garL, 5-keto-4-deoxy-D-glucarate aldolase (B7LH62; by sequence model)
- Escherichia coli (strain ATCC 8739 / DSM 1576 / NBRC 3972 / NCIMB 8545 / WDCM 00012 / Crooks): garL, 5-keto-4-deoxy-D-glucarate aldolase (B1IRJ2; by sequence model)
- Escherichia coli (strain K12 / DH10B): garL, 5-keto-4-deoxy-D-glucarate aldolase (B1XGT9; by sequence model)
- Escherichia coli (strain K12 / MC4100 / BW2952): garL, 5-keto-4-deoxy-D-glucarate aldolase (C4ZR38; by sequence model)
- Escherichia coli (strain SE11): garL, 5-keto-4-deoxy-D-glucarate aldolase (B6I1J9; by sequence model)
- Escherichia coli (strain SMS-3-5 / SECEC): garL, 5-keto-4-deoxy-D-glucarate aldolase (B1LFM7; by sequence model)
- Escherichia coli (strain UTI89 / UPEC): garL, 5-keto-4-deoxy-D-glucarate aldolase (Q1R6L1; by sequence model)
- Escherichia coli O127:H6 (strain E2348/69 / EPEC): garL, 5-keto-4-deoxy-D-glucarate aldolase (B7UJ26; by sequence model)
- Escherichia coli O139:H28 (strain E24377A / ETEC): garL, 5-keto-4-deoxy-D-glucarate aldolase (A7ZS18; by sequence model)
- Escherichia coli O157:H7: garL, 5-keto-4-deoxy-D-glucarate aldolase (Q8XAE3; by sequence model)
- Escherichia coli O157:H7 (strain EC4115 / EHEC): garL, 5-keto-4-deoxy-D-glucarate aldolase (B5YS14; by sequence model)
- Escherichia coli O17:K52:H18 (strain UMN026 / ExPEC): garL, 5-keto-4-deoxy-D-glucarate aldolase (B7NDB2; by sequence model)
- Escherichia coli O1:K1 / APEC: garL, 5-keto-4-deoxy-D-glucarate aldolase (A1AG35; by sequence model)
- Escherichia coli O45:K1 (strain S88 / ExPEC): garL, 5-keto-4-deoxy-D-glucarate aldolase (B7MB51; by sequence model)
- Escherichia coli O6:H1 (strain CFT073 / ATCC 700928 / UPEC): garL, 5-keto-4-deoxy-D-glucarate aldolase (Q8FDB8; by sequence model)
- Escherichia coli O6:K15:H31 (strain 536 / UPEC): garL, 5-keto-4-deoxy-D-glucarate aldolase (Q0TCY1; by sequence model)
- Escherichia coli O7:K1 (strain IAI39 / ExPEC): garL, 5-keto-4-deoxy-D-glucarate aldolase (B7NJZ1; by sequence model)
- Escherichia coli O8 (strain IAI1): garL, 5-keto-4-deoxy-D-glucarate aldolase (B7M032; by sequence model)
- Escherichia coli O9:H4 (strain HS): garL, 5-keto-4-deoxy-D-glucarate aldolase (A8A4T9; by sequence model)
- Escherichia fergusonii (strain ATCC 35469 / DSM 13698 / CCUG 18766 / IAM 14443 / JCM 21226 / LMG 7866 / NBRC 102419 / NCTC 12128 / CDC 0568-73): garL, 5-keto-4-deoxy-D-glucarate aldolase (B7LMV6; by sequence model)
- Klebsiella pneumoniae subsp. pneumoniae (strain ATCC 700721 / MGH 78578): garL, 5-keto-4-deoxy-D-glucarate aldolase (A6TEE9; by sequence model)
- Salmonella agona (strain SL483): garL, 5-keto-4-deoxy-D-glucarate aldolase (B5F6Q5; by sequence model)
- Salmonella arizonae (strain ATCC BAA-731 / CDC346-86 / RSK2980): garL, 5-keto-4-deoxy-D-glucarate aldolase (A9MPQ4; by sequence model)
- Salmonella choleraesuis (strain SC-B67): garL, 5-keto-4-deoxy-D-glucarate aldolase (Q57JL0; by sequence model)
- Salmonella dublin (strain CT_02021853): garL, 5-keto-4-deoxy-D-glucarate aldolase (B5FHY2; by sequence model)
- Salmonella enteritidis PT4 (strain P125109): garL, 5-keto-4-deoxy-D-glucarate aldolase (B5QZS6; by sequence model)
- Salmonella gallinarum (strain 287/91 / NCTC 13346): garL, 5-keto-4-deoxy-D-glucarate aldolase (B5REK4; by sequence model)
- Salmonella heidelberg (strain SL476): garL, 5-keto-4-deoxy-D-glucarate aldolase (B4TIX5; by sequence model)
- Salmonella newport (strain SL254): garL, 5-keto-4-deoxy-D-glucarate aldolase (B4T6B6; by sequence model)
- Salmonella paratyphi A (strain ATCC 9150 / SARB42): garL, 5-keto-4-deoxy-D-glucarate aldolase (Q5PCB8; by sequence model)
- Salmonella paratyphi B (strain ATCC BAA-1250 / SPB7): garL, 5-keto-4-deoxy-D-glucarate aldolase (A9N6Z0; by sequence model)
- Salmonella paratyphi C (strain RKS4594): garL, 5-keto-4-deoxy-D-glucarate aldolase (C0PZ22; by sequence model)
- Salmonella schwarzengrund (strain CVM19633): garL, 5-keto-4-deoxy-D-glucarate aldolase (B4TVY2; by sequence model)
- Salmonella typhi: garL, 5-keto-4-deoxy-D-glucarate aldolase (Q8XGF9; by sequence model)
- Salmonella typhimurium (strain LT2 / SGSC1412 / ATCC 700720): garL, 5-keto-4-deoxy-D-glucarate aldolase (Q7CPQ8; by sequence model)
- Shigella boydii serotype 18 (strain CDC 3083-94 / BS512): garL, 5-keto-4-deoxy-D-glucarate aldolase (B2U092; by sequence model)
- Shigella boydii serotype 4 (strain Sb227): garL, 5-keto-4-deoxy-D-glucarate aldolase (Q31WQ5; by sequence model)
- Shigella dysenteriae serotype 1 (strain Sd197): garL, 5-keto-4-deoxy-D-glucarate aldolase (Q32BJ0; by sequence model)
- Shigella sonnei (strain Ss046): garL, 5-keto-4-deoxy-D-glucarate aldolase (Q3YXA5; by sequence model)

Literature: PMID:9772162
